Pathway: XMP biosynthesis via salvage pathway
Organism: Bifidobacterium adolescentis (strain ATCC 15703 / DSM 20083 / NCTC 11814 / E194a)

Class: Purine metabolism

Sub-pathway: XMP from xanthine
Step 1 of 1: Xanthine phosphoribosyltransferase, gene xpt (BAD_0692), UniProt A1A190, EC 2.4.2.22
  XMP + diphosphate = xanthine + 5-phospho-alpha-D-ribose 1-diphosphate [RHEA:10800]
  Location: Cytoplasm
  Function: Converts the preformed base xanthine, a product of nucleic acid breakdown, to xanthosine 5'-monophosphate (XMP), so it can be reused for RNA or DNA synthesis.
  Evidence for the pathway: by sequence model
